p75NTR recruits signalling complexes
Signed pathway graph from Reactome. Organism: Homo sapiens.
Genes (8): IRAK1, MYD88, NGF, PRKCI, RIPK2, RPS27A, SQSTM1, TRAF6

ATP activates or gives rise to (+) ADP; NGF ligand:p75NTR:Phospho-IRAK1:MYD88
NGF ligand:p75NTR:IRAK1:MYD88 is a complex of IRAK1:MYD88, NGF ligand:p75NTR
NGF ligand:p75NTR:IRAK1:MYD88 activates or gives rise to (+) ADP; NGF ligand:p75NTR:Phospho-IRAK1:MYD88
NGF ligand:p75NTR:RIP2 is a complex of NGF ligand:p75NTR, RIPK2
NGF ligand:p75NTR:Phospho-IRAK1:MYD88:TRAF6 is a complex of TRAF6, NGF ligand:p75NTR:Phospho-IRAK1:MYD88
NGF ligand:p75NTR:Phospho-IRAK1:TRAF6 is a complex of NGF ligand:p75NTR:Phospho-IRAK1:MYD88:TRAF6
NGF ligand:p75NTR:Phospho-IRAK1:TRAF6:p62 is a complex of NGF ligand:p75NTR:Phospho-IRAK1:TRAF6, SQSTM1
NGF ligand:p75NTR:Phospho-IRAK1:TRAF6:p62:aPKCi is a complex of NGF ligand:p75NTR:Phospho-IRAK1:TRAF6:p62, PRKCI
NGF ligand:p75NTR:Phospho-IRAK1:TRAF6:p62:IKK-beta is a complex of NGF ligand:p75NTR:Phospho-IRAK1:TRAF6:p62, IKK-beta homdimer
MYD88 homodimer is a complex of NGF ligand:p75NTR:Phospho-IRAK1:MYD88:TRAF6
NGF ligand:p75NTR:Phospho-IRAK1:polyubiquitinated TRAF6:p62 is a complex of UniProt:P62988 RPS27A subunit 1 76 1-76, NGF ligand:p75NTR:Phospho-IRAK1:TRAF6:p62